CXCR3-mediated signaling events (part 1 of 2)
Source: NCI Pathway Interaction Database, through Pathway Commons. Organism: Homo sapiens.
Genes (84): ABI1, ABI2, ADAP1, AKT1, AKT2, AKT3, APC, ARAP3, ARF6, ARHGEF4, ARRB1, BRK1, BTK, CALM1, CALM2, CALM3, CAMK2A, CCL11, CSNK1A1, CXCL10, CXCL11, CXCL13, CXCL9, CXCR3, CYFIP2, CYTH1, CYTH2, CYTH3, DNM1, DOK1, EPS8, FKBP1A, GAB1, GNAI1, GNAI2, GNAI3, GNAO1, GNAZ, GNB1, GNG2, GSN, HRAS, ITK, KRAS, MAP2K1, MAP2K2, MAP2K3, MAP2K6, MAPK1, MAPK11, MAPK14, MAPK3, MAPKAP1, MLST8, MTOR, NCKAP1, NFATC2, NFATC3, NOS3, NRAS, PDPK1, PF4, PIK3CA, PIK3CB, PIK3R1, PPP3CB, PRKCA, PRKCB, PRKCD, PRKCG, PRRT2, PTK2, PTK2B, RAC1, RAF1, RASGRP2, RICTOR, SGK1, SOS1, SPHK1, SRC, VAV2, WASF1, WASF2
Small molecules (5): 17beta-hydroxy-5alpha-androstan-3-one; Ca ++; GTP; sphingosine 1-phosphate; testosterone
The pairs below are inferred automatically from reactions and complexes. Any citations are for those, not for the pair itself.

Network:
- Ca ++ affects MAPK1, MAPK3 [PMID 1330321, 7898932, 7992057, 8223433, 8226933, 8248196 and 72 more].
- GTP affects MAPK11 [PMID 7592586, 8636072, 8798750, 9169478, 9362518, 10066828 and 13 more]; MAPK14 [PMID 7592586, 7693711, 7839144, 7914033, 7997261, 8622669 and 35 more]; MAPK1, MAPK3 [PMID 1330321, 7898932, 7992057, 8223433, 8226933, 8248196 and 68 more]; RAF1 [PMID 1386920, 1639773, 1708096, 1990291, 1996324, 7758431 and 48 more]; SRC [PMID 7513258, 10397732, 10675331, 11136732, 11160627, 11230698 and 18 more].
- 17beta-hydroxy-5alpha-androstan-3-one affects SRC [PMID 7513258, 10397732, 10675331, 11136732, 11257116, 11532961 and 14 more].
- testosterone affects SRC [PMID 7513258, 10397732, 10675331, 11136732, 11257116, 11532961 and 13 more].
- sphingosine 1-phosphate affects MAPK1, MAPK3 [PMID 1330321, 7898932, 7992057, 8223433, 8226933, 8248196 and 71 more].
- Each of ARRB1, DNM1 changes the state of CXCL10, CXCR3 [PMID 15150261].
- CCL11 changes the state of CALM1 [PMID 1313429, 1708307, 3919143, 7683662, 7750573, 8125934 and 39 more]; CALM2, CALM3 [PMID 1313429, 1708307, 3919143, 7683662, 7750573, 8125934 and 36 more]; CAMK2A [PMID 1313429, 1708307, 3919143, 7683662, 7750573, 8125934 and 37 more]; CSNK1A1, NFATC3 [PMID 1313429, 1708307, 3919143, 7683662, 7750573, 8125934 and 34 more]; FKBP1A [PMID 1313429, 1708307, 1715244, 3919143, 7683662, 7750573 and 34 more]; MAPK1, MAPK3 [PMID 1313429, 1330321, 1708307, 3919143, 7683662, 7750573 and 106 more]; NFATC2 [PMID 1313429, 1708307, 3919143, 7683662, 7750573, 8125934 and 37 more]; NOS3 [PMID 1313429, 1708307, 3919143, 7683662, 7750573, 8125934 and 34 more]; PPP3CB [PMID 1313429, 1708307, 3919143, 7683662, 7750573, 8125934 and 33 more]; PRKCA [PMID 1313429, 1708307, 3919143, 7683662, 7750573, 8125934 and 42 more]; PRKCB [PMID 1313429, 1708307, 3919143, 7683662, 7750573, 8125934 and 37 more]; PRKCD [PMID 1313429, 1708307, 3919143, 7683662, 7750573, 8125934 and 35 more]; PRKCG [PMID 1313429, 1708307, 3919143, 7683662, 7750573, 8125934 and 34 more]; PRRT2 [PMID 1313429, 1708307, 3919143, 7683662, 7750573, 8125934 and 34 more]; PTK2B [PMID 1313429, 1708307, 3919143, 7683662, 7750573, 8125934 and 35 more]; PTK2 [PMID 1313429, 1708307, 3919143, 7683662, 7750573, 8125934 and 46 more]; RASGRP2 [PMID 1313429, 1708307, 3919143, 7683662, 7750573, 8125934 and 35 more]; SPHK1 [PMID 1313429, 1708307, 3919143, 7683662, 7750573, 8125934 and 34 more].
- CXCL10 changes the state of CALM1 [PMID 1313429, 1708307, 3919143, 7683662, 7750573, 8125934 and 39 more]; CALM2, CALM3 [PMID 1313429, 1708307, 3919143, 7683662, 7750573, 8125934 and 36 more]; CAMK2A [PMID 1313429, 1708307, 3919143, 7683662, 7750573, 8125934 and 37 more]; CSNK1A1, NFATC3 [PMID 1313429, 1708307, 3919143, 7683662, 7750573, 8125934 and 34 more]; FKBP1A [PMID 1313429, 1708307, 1715244, 3919143, 7683662, 7750573 and 34 more]; MAPK1, MAPK3 [PMID 1313429, 1330321, 1708307, 3919143, 7683662, 7750573 and 106 more]; NFATC2 [PMID 1313429, 1708307, 3919143, 7683662, 7750573, 8125934 and 37 more]; NOS3 [PMID 1313429, 1708307, 3919143, 7683662, 7750573, 8125934 and 34 more]; PPP3CB [PMID 1313429, 1708307, 3919143, 7683662, 7750573, 8125934 and 33 more]; PRKCA [PMID 1313429, 1708307, 3919143, 7683662, 7750573, 8125934 and 42 more]; PRKCB [PMID 1313429, 1708307, 3919143, 7683662, 7750573, 8125934 and 37 more]; PRKCD [PMID 1313429, 1708307, 3919143, 7683662, 7750573, 8125934 and 35 more]; PRKCG [PMID 1313429, 1708307, 3919143, 7683662, 7750573, 8125934 and 34 more]; PRRT2 [PMID 1313429, 1708307, 3919143, 7683662, 7750573, 8125934 and 34 more]; PTK2B [PMID 1313429, 1708307, 3919143, 7683662, 7750573, 8125934 and 35 more]; PTK2 [PMID 1313429, 1708307, 3919143, 7683662, 7750573, 8125934 and 38 more]; RASGRP2 [PMID 1313429, 1708307, 3919143, 7683662, 7750573, 8125934 and 35 more]; SPHK1 [PMID 1313429, 1708307, 3919143, 7683662, 7750573, 8125934 and 34 more].
- Each of CXCL11, CXCL13 changes the state of CALM1, CALM2, CALM3 [PMID 1313429, 1708307, 3919143, 7683662, 7750573, 8125934 and 36 more]; CAMK2A [PMID 1313429, 1708307, 3919143, 7683662, 7750573, 8125934 and 37 more]; CSNK1A1, NFATC3 [PMID 1313429, 1708307, 3919143, 7683662, 7750573, 8125934 and 34 more]; FKBP1A [PMID 1313429, 1708307, 1715244, 3919143, 7683662, 7750573 and 34 more]; MAPK1, MAPK3 [PMID 1313429, 1330321, 1708307, 3919143, 7683662, 7750573 and 106 more]; NFATC2 [PMID 1313429, 1708307, 3919143, 7683662, 7750573, 8125934 and 37 more]; NOS3 [PMID 1313429, 1708307, 3919143, 7683662, 7750573, 8125934 and 34 more]; PPP3CB [PMID 1313429, 1708307, 3919143, 7683662, 7750573, 8125934 and 33 more]; PRKCA [PMID 1313429, 1708307, 3919143, 7683662, 7750573, 8125934 and 42 more]; PRKCB [PMID 1313429, 1708307, 3919143, 7683662, 7750573, 8125934 and 37 more]; PRKCD [PMID 1313429, 1708307, 3919143, 7683662, 7750573, 8125934 and 35 more]; PRKCG [PMID 1313429, 1708307, 3919143, 7683662, 7750573, 8125934 and 34 more]; PRRT2 [PMID 1313429, 1708307, 3919143, 7683662, 7750573, 8125934 and 34 more]; PTK2B [PMID 1313429, 1708307, 3919143, 7683662, 7750573, 8125934 and 35 more]; PTK2 [PMID 1313429, 1708307, 3919143, 7683662, 7750573, 8125934 and 34 more]; RASGRP2 [PMID 1313429, 1708307, 3919143, 7683662, 7750573, 8125934 and 35 more]; SPHK1 [PMID 1313429, 1708307, 3919143, 7683662, 7750573, 8125934 and 34 more].
- CXCL9 changes the state of CALM1 [PMID 1313429, 1708307, 3919143, 7683662, 7750573, 8125934 and 40 more]; CALM2, CALM3 [PMID 1313429, 1708307, 3919143, 7683662, 7750573, 8125934 and 36 more]; CAMK2A [PMID 1313429, 1708307, 3919143, 7683662, 7750573, 8125934 and 37 more]; CSNK1A1, NFATC3 [PMID 1313429, 1708307, 3919143, 7683662, 7750573, 8125934 and 34 more]; FKBP1A [PMID 1313429, 1708307, 1715244, 3919143, 7683662, 7750573 and 34 more]; MAPK1, MAPK3 [PMID 1313429, 1330321, 1708307, 3919143, 7683662, 7750573 and 106 more]; NFATC2 [PMID 1313429, 1708307, 3919143, 7683662, 7750573, 8125934 and 37 more]; NOS3 [PMID 1313429, 1708307, 3919143, 7683662, 7750573, 8125934 and 34 more]; PPP3CB [PMID 1313429, 1708307, 3919143, 7683662, 7750573, 8125934 and 33 more]; PRKCA [PMID 1313429, 1708307, 3919143, 7683662, 7750573, 8125934 and 42 more]; PRKCB [PMID 1313429, 1708307, 3919143, 7683662, 7750573, 8125934 and 37 more]; PRKCD [PMID 1313429, 1708307, 3919143, 7683662, 7750573, 8125934 and 35 more]; PRKCG [PMID 1313429, 1708307, 3919143, 7683662, 7750573, 8125934 and 34 more]; PRRT2 [PMID 1313429, 1708307, 3919143, 7683662, 7750573, 8125934 and 34 more]; PTK2B [PMID 1313429, 1708307, 3919143, 7683662, 7750573, 8125934 and 35 more]; PTK2 [PMID 1313429, 1708307, 3919143, 7683662, 7750573, 8125934 and 39 more]; RASGRP2 [PMID 1313429, 1708307, 3919143, 7683662, 7750573, 8125934 and 35 more]; SPHK1 [PMID 1313429, 1708307, 3919143, 7683662, 7750573, 8125934 and 34 more].
- CXCR3 changes the state of CALM1 [PMID 1313429, 1708307, 3919143, 7683662, 7750573, 8125934 and 41 more]; CALM2, CALM3 [PMID 1313429, 1708307, 3919143, 7683662, 7750573, 8125934 and 36 more]; CAMK2A [PMID 1313429, 1708307, 3919143, 7683662, 7750573, 8125934 and 37 more]; CSNK1A1, NFATC3 [PMID 1313429, 1708307, 3919143, 7683662, 7750573, 8125934 and 34 more]; FKBP1A [PMID 1313429, 1708307, 1715244, 3919143, 7683662, 7750573 and 34 more]; GNAI1, GNAI2, GNAI3, GNAO1, GNAZ, GNB1, GNG2 [PMID 18174362]; MAPK1, MAPK3 [PMID 1313429, 1330321, 1708307, 3919143, 7683662, 7750573 and 106 more]; NFATC2 [PMID 1313429, 1708307, 3919143, 7683662, 7750573, 8125934 and 37 more]; NOS3 [PMID 1313429, 1708307, 3919143, 7683662, 7750573, 8125934 and 34 more]; PPP3CB [PMID 1313429, 1708307, 3919143, 7683662, 7750573, 8125934 and 33 more]; PRKCA [PMID 1313429, 1708307, 3919143, 7683662, 7750573, 8125934 and 42 more]; PRKCB [PMID 1313429, 1708307, 3919143, 7683662, 7750573, 8125934 and 37 more]; PRKCD [PMID 1313429, 1708307, 3919143, 7683662, 7750573, 8125934 and 35 more]; PRKCG [PMID 1313429, 1708307, 3919143, 7683662, 7750573, 8125934 and 34 more]; PRRT2 [PMID 1313429, 1708307, 3919143, 7683662, 7750573, 8125934 and 34 more]; PTK2B [PMID 1313429, 1708307, 3919143, 7683662, 7750573, 8125934 and 35 more]; PTK2 [PMID 1313429, 1708307, 3919143, 7683662, 7750573, 8125934 and 40 more]; RASGRP2 [PMID 1313429, 1708307, 3919143, 7683662, 7750573, 8125934 and 35 more]; SPHK1 [PMID 1313429, 1708307, 3919143, 7683662, 7750573, 8125934 and 34 more].
- GAB1 changes the state of ABI1 [PMID 1374684, 1381348, 1652056, 2466336, 2833705, 7543144 and 163 more]; ABI2, WASF1 [PMID 1374684, 1381348, 1652056, 2466336, 2833705, 7543144 and 151 more]; ADAP1 [PMID 1652056, 7982920, 8052307, 9029085, 9307042, 9593664 and 24 more]; AKT1 [PMID 1374684, 1381348, 1652056, 2466336, 2833705, 7543144 and 193 more]; AKT2 [PMID 1374684, 1381348, 1652056, 2466336, 2833705, 7543144 and 149 more]; AKT3 [PMID 1374684, 1381348, 1652056, 2466336, 2833705, 7543144 and 144 more]; APC, ARHGEF4 [PMID 1652056, 7982920, 8052307, 9029085, 9307042, 9593664 and 24 more]; ARAP3 [PMID 1652056, 7982920, 8052307, 9029085, 9307042, 9593664 and 24 more]; ARF6 [PMID 1652056, 7982920, 8052307, 9029085, 9307042, 9593664 and 27 more]; BRK1, CYFIP2, NCKAP1, WASF2 [PMID 1374684, 1381348, 1652056, 2466336, 2833705, 7543144 and 159 more]; BTK [PMID 1374684, 1381348, 1652056, 2466336, 2833705, 7543144 and 159 more]; CYTH1 [PMID 1652056, 7982920, 8052307, 9029085, 9072969, 9307042 and 25 more]; CYTH2 [PMID 1652056, 7982920, 8052307, 9029085, 9072969, 9307042 and 27 more]; CYTH3 [PMID 1652056, 7982920, 8052307, 9029085, 9072969, 9307042 and 28 more]; DOK1 [PMID 1652056, 7982920, 8052307, 9029085, 9307042, 9593664 and 25 more]; EPS8 [PMID 1652056, 7982920, 8052307, 9029085, 9307042, 9593664 and 29 more]; GSN [PMID 1652056, 7982920, 8052307, 8744948, 9029085, 9307042 and 24 more]; HRAS [PMID 1549362, 1652056, 2116237, 2121370, 2833817, 7637787 and 55 more]; ITK [PMID 1374684, 1381348, 1652056, 2466336, 2833705, 7543144 and 147 more]; MTOR [PMID 1652056, 7982920, 8052307, 9029085, 9307042, 9593664 and 27 more]; PDPK1 [PMID 1374684, 1381348, 1652056, 2466336, 2833705, 7543144 and 147 more]; PIK3CA [PMID 1375946, 1381348, 1652056, 1718989, 7499247, 7513258 and 70 more]; RAC1 [PMID 1374684, 1381348, 1652056, 2466336, 2833705, 7479768 and 354 more]; SGK1 [PMID 1652056, 7982920, 8052307, 9029085, 9307042, 9593664 and 25 more]; SOS1 [PMID 1374684, 1381348, 1652056, 2466336, 2833705, 7543144 and 167 more]; VAV2 [PMID 1374684, 1381348, 1652056, 2466336, 2833705, 7543144 and 155 more].
- Each of GNAI1, GNAI2, GNAI3, GNAO1, GNAZ changes the state of MAPK1, MAPK3 [PMID 1330321, 1883394, 7898932, 7992057, 8125934, 8223433 and 84 more].
- Each of GNB1, GNG2 changes the state of ABI1 [PMID 1374684, 1381348, 1652056, 2466336, 2833705, 7543144 and 163 more]; ABI2, WASF1 [PMID 1374684, 1381348, 1652056, 2466336, 2833705, 7543144 and 151 more]; ADAP1 [PMID 1652056, 7982920, 8052307, 9029085, 9307042, 9593664 and 24 more]; AKT1 [PMID 1374684, 1381348, 1652056, 2466336, 2833705, 7543144 and 183 more]; AKT2 [PMID 1374684, 1381348, 1652056, 2466336, 2833705, 7543144 and 149 more]; AKT3 [PMID 1374684, 1381348, 1652056, 2466336, 2833705, 7543144 and 144 more]; APC, ARHGEF4 [PMID 1652056, 7982920, 8052307, 9029085, 9307042, 9593664 and 24 more]; ARAP3 [PMID 1652056, 7982920, 8052307, 9029085, 9307042, 9593664 and 24 more]; ARF6 [PMID 1652056, 7982920, 8052307, 9029085, 9307042, 9593664 and 27 more]; BRK1, CYFIP2, NCKAP1, WASF2 [PMID 1374684, 1381348, 1652056, 2466336, 2833705, 7543144 and 159 more]; BTK [PMID 1374684, 1381348, 1652056, 2466336, 2833705, 7543144 and 157 more]; CYTH1 [PMID 1652056, 7982920, 8052307, 9029085, 9072969, 9307042 and 25 more]; CYTH2 [PMID 1652056, 7982920, 8052307, 9029085, 9072969, 9307042 and 27 more]; CYTH3 [PMID 1652056, 7982920, 8052307, 9029085, 9072969, 9307042 and 28 more]; DOK1 [PMID 1652056, 7982920, 8052307, 9029085, 9307042, 9593664 and 25 more]; EPS8 [PMID 1652056, 7982920, 8052307, 9029085, 9307042, 9593664 and 29 more]; GAB1 [PMID 1374684, 1381348, 1652056, 2466336, 2833705, 7543144 and 147 more]; GSN [PMID 1652056, 7982920, 8052307, 8744948, 9029085, 9307042 and 24 more]; HRAS [PMID 1549362, 1652056, 2116237, 2121370, 2833817, 7637787 and 67 more]; ITK [PMID 1374684, 1381348, 1652056, 2466336, 2833705, 7543144 and 147 more]; MTOR [PMID 1652056, 7982920, 8052307, 9029085, 9307042, 9593664 and 27 more]; PDPK1 [PMID 1374684, 1381348, 1652056, 2466336, 2833705, 7543144 and 146 more]; PIK3CA [PMID 1652056, 7637810, 7982920, 8052307, 8086421, 8090789 and 40 more]; PIK3CB, PIK3R1 [PMID 7637810, 8086421, 8090789, 8382774, 8617750, 8647803 and 23 more]; RAC1 [PMID 1374684, 1381348, 1652056, 2466336, 2833705, 7543144 and 198 more]; SGK1 [PMID 1652056, 7982920, 8052307, 9029085, 9307042, 9593664 and 25 more]; SOS1 [PMID 1374684, 1381348, 1652056, 2466336, 2833705, 7543144 and 167 more]; SRC [PMID 7513258, 10397732, 10675331, 11029009, 11029403, 11136732 and 32 more]; VAV2 [PMID 1374684, 1381348, 1652056, 2466336, 2833705, 7543144 and 155 more].
- HRAS changes the state of ABI1 [PMID 1652056, 7982920, 8052307, 9029085, 9307042, 9593664 and 38 more]; ABI2, WASF1 [PMID 1652056, 7982920, 8052307, 9029085, 9307042, 9593664 and 25 more]; ADAP1 [PMID 1652056, 7982920, 8052307, 9029085, 9307042, 9593664 and 24 more]; AKT1 [PMID 1652056, 7637810, 7982920, 8052307, 8524413, 8617294 and 63 more]; AKT2, AKT3 [PMID 1652056, 7982920, 8052307, 9029085, 9307042, 9512493 and 24 more]; APC, ARHGEF4 [PMID 1652056, 7982920, 8052307, 9029085, 9307042, 9593664 and 24 more]; ARAP3 [PMID 1652056, 7982920, 8052307, 9029085, 9307042, 9593664 and 24 more]; ARF6 [PMID 1652056, 7982920, 8052307, 9029085, 9307042, 9593664 and 27 more]; BRK1, CYFIP2, NCKAP1 [PMID 1652056, 7982920, 8052307, 9029085, 9307042, 9593664 and 35 more]; BTK, ITK [PMID 1652056, 7982920, 8052307, 9029085, 9307042, 9326591 and 24 more]; CYTH1 [PMID 1652056, 7982920, 8052307, 9029085, 9072969, 9307042 and 25 more]; CYTH2 [PMID 1652056, 7982920, 8052307, 9029085, 9072969, 9307042 and 27 more]; CYTH3 [PMID 1652056, 7982920, 8052307, 9029085, 9072969, 9307042 and 28 more]; DOK1 [PMID 1652056, 7982920, 8052307, 9029085, 9307042, 9593664 and 25 more]; EPS8, SOS1 [PMID 1652056, 7982920, 8052307, 9029085, 9307042, 9593664 and 29 more]; GAB1 [PMID 1652056, 7982920, 8052307, 9029085, 9307042, 9593664 and 28 more]; GSN [PMID 1652056, 7982920, 8052307, 8744948, 9029085, 9307042 and 24 more]; MTOR [PMID 1652056, 7982920, 8052307, 9029085, 9307042, 9593664 and 27 more]; PDPK1 [PMID 1652056, 7982920, 8052307, 9029085, 9307042, 9593664 and 25 more]; PIK3CA [PMID 1375946, 1381348, 1652056, 1718989, 7499247, 7513258 and 55 more]; RAC1 [PMID 1652056, 7627555, 7982920, 8052307, 9029085, 9307042 and 67 more]; RAF1 [PMID 1386920, 1639773, 1708096, 1990291, 1996324, 7758431 and 49 more]; SGK1 [PMID 1652056, 7982920, 8052307, 9029085, 9307042, 9593664 and 25 more]; VAV2 [PMID 1652056, 7982920, 8052307, 9029085, 9307042, 9438848 and 25 more]; WASF2 [PMID 1652056, 7982920, 8052307, 9029085, 9307042, 9593664 and 34 more].
- KRAS changes the state of ABI1 [PMID 1652056, 7982920, 8052307, 9029085, 9307042, 9593664 and 38 more]; ABI2, WASF1 [PMID 1652056, 7982920, 8052307, 9029085, 9307042, 9593664 and 25 more]; ADAP1 [PMID 1652056, 7982920, 8052307, 9029085, 9307042, 9593664 and 24 more]; AKT1 [PMID 1652056, 7637810, 7982920, 8052307, 8524413, 8617294 and 63 more]; AKT2, AKT3 [PMID 1652056, 7982920, 8052307, 9029085, 9307042, 9512493 and 24 more]; APC, ARHGEF4 [PMID 1652056, 7982920, 8052307, 9029085, 9307042, 9593664 and 24 more]; ARAP3 [PMID 1652056, 7982920, 8052307, 9029085, 9307042, 9593664 and 24 more]; ARF6 [PMID 1652056, 7982920, 8052307, 9029085, 9307042, 9593664 and 27 more]; BRK1, CYFIP2, NCKAP1 [PMID 1652056, 7982920, 8052307, 9029085, 9307042, 9593664 and 35 more]; BTK, ITK [PMID 1652056, 7982920, 8052307, 9029085, 9307042, 9326591 and 24 more]; CYTH1 [PMID 1652056, 7982920, 8052307, 9029085, 9072969, 9307042 and 25 more]; CYTH2 [PMID 1652056, 7982920, 8052307, 9029085, 9072969, 9307042 and 27 more]; CYTH3 [PMID 1652056, 7982920, 8052307, 9029085, 9072969, 9307042 and 28 more]; DOK1 [PMID 1652056, 7982920, 8052307, 9029085, 9307042, 9593664 and 25 more]; EPS8, SOS1 [PMID 1652056, 7982920, 8052307, 9029085, 9307042, 9593664 and 29 more]; GAB1 [PMID 1652056, 7982920, 8052307, 9029085, 9307042, 9593664 and 28 more]; GSN [PMID 1652056, 7982920, 8052307, 8744948, 9029085, 9307042 and 24 more]; HRAS [PMID 1549362, 1652056, 2116237, 2121370, 2833817, 7637787 and 55 more]; MTOR [PMID 1652056, 7982920, 8052307, 9029085, 9307042, 9593664 and 28 more]; PDPK1 [PMID 1652056, 7982920, 8052307, 9029085, 9307042, 9593664 and 25 more]; PIK3CA [PMID 1652056, 7982920, 8052307, 9029085, 9307042, 9593664 and 23 more]; RAC1 [PMID 1652056, 7627555, 7982920, 8052307, 9029085, 9307042 and 67 more]; RAF1 [PMID 1386920, 1639773, 1708096, 1990291, 1996324, 7758431 and 45 more]; SGK1 [PMID 1652056, 7982920, 8052307, 9029085, 9307042, 9593664 and 25 more]; VAV2 [PMID 1652056, 7982920, 8052307, 9029085, 9307042, 9438848 and 25 more]; WASF2 [PMID 1652056, 7982920, 8052307, 9029085, 9307042, 9593664 and 34 more].
- MAP2K1 changes the state of MAPK1 [PMID 1330321, 1381507, 3287375, 7559390, 7651428, 7898932 and 983 more]; MAPK3 [PMID 1330321, 1381507, 1835084, 3287375, 7535768, 7559390 and 1109 more].
- MAP2K2 changes the state of MAPK1 [PMID 1330321, 1381507, 3287375, 7559390, 7651428, 7898932 and 154 more]; MAPK3 [PMID 1330321, 1381507, 1835084, 3287375, 7535768, 7559390 and 1099 more].
- MAP2K3 changes the state of MAPK14 [PMID 7535770, 7592586, 7693711, 7839144, 7914033, 7997261 and 397 more].
- MAP2K6 changes the state of MAPK14 [PMID 7535770, 7592586, 7693711, 7839144, 7914033, 7997261 and 403 more].
- MTOR changes the state of AKT1 [PMID 8978681, 9228007, 9445477, 9690513, 9722592, 10377409 and 1279 more].
- NRAS changes the state of ABI1 [PMID 1652056, 7982920, 8052307, 9029085, 9307042, 9593664 and 38 more]; ABI2, WASF1 [PMID 1652056, 7982920, 8052307, 9029085, 9307042, 9593664 and 25 more]; ADAP1 [PMID 1652056, 7982920, 8052307, 9029085, 9307042, 9593664 and 24 more]; AKT1 [PMID 1652056, 7637810, 7982920, 8052307, 8524413, 8617294 and 63 more]; AKT2, AKT3 [PMID 1652056, 7982920, 8052307, 9029085, 9307042, 9512493 and 24 more]; APC, ARHGEF4 [PMID 1652056, 7982920, 8052307, 9029085, 9307042, 9593664 and 24 more]; ARAP3 [PMID 1652056, 7982920, 8052307, 9029085, 9307042, 9593664 and 24 more]; ARF6 [PMID 1652056, 7982920, 8052307, 9029085, 9307042, 9593664 and 27 more]; BRK1, CYFIP2, NCKAP1 [PMID 1652056, 7982920, 8052307, 9029085, 9307042, 9593664 and 35 more]; BTK, ITK [PMID 1652056, 7982920, 8052307, 9029085, 9307042, 9326591 and 24 more]; CYTH1 [PMID 1652056, 7982920, 8052307, 9029085, 9072969, 9307042 and 25 more]; CYTH2 [PMID 1652056, 7982920, 8052307, 9029085, 9072969, 9307042 and 27 more]; CYTH3 [PMID 1652056, 7982920, 8052307, 9029085, 9072969, 9307042 and 28 more]; DOK1 [PMID 1652056, 7982920, 8052307, 9029085, 9307042, 9593664 and 25 more]; EPS8, SOS1 [PMID 1652056, 7982920, 8052307, 9029085, 9307042, 9593664 and 29 more]; GAB1 [PMID 1652056, 7982920, 8052307, 9029085, 9307042, 9593664 and 28 more]; GSN [PMID 1652056, 7982920, 8052307, 8744948, 9029085, 9307042 and 24 more]; HRAS [PMID 1549362, 1652056, 2116237, 2121370, 2833817, 7637787 and 55 more]; MTOR [PMID 1652056, 7982920, 8052307, 9029085, 9307042, 9593664 and 27 more]; PDPK1 [PMID 1652056, 7982920, 8052307, 9029085, 9307042, 9593664 and 25 more]; PIK3CA [PMID 1652056, 7982920, 8052307, 9029085, 9307042, 9593664 and 23 more]; RAC1 [PMID 1652056, 7627555, 7982920, 8052307, 9029085, 9307042 and 67 more]; RAF1 [PMID 1386920, 1639773, 1708096, 1990291, 1996324, 7758431 and 45 more]; SGK1 [PMID 1652056, 7982920, 8052307, 9029085, 9307042, 9593664 and 25 more]; VAV2 [PMID 1652056, 7982920, 8052307, 9029085, 9307042, 9438848 and 25 more]; WASF2 [PMID 1652056, 7982920, 8052307, 9029085, 9307042, 9593664 and 34 more].